ModelSEED model template for microbial. Each reaction is followed by the functional roles that bring it into a model.

NADH + O2 + H+ + p-Cymene <=> H2O + NAD + p-Cumic alcohol (rxn03578; conditional)
NAD + p-Cumic alcohol <=> NADH + H+ + Cuminaldehyde (rxn03547; gapfilling)
H2O + NAD + Cuminaldehyde <=> NADH + 2 H+ + p-Cumate (rxn03550; conditional)
NADH + O2 + H+ + p-Cumate <=> NAD + cis-2,3-Dihydroxy-2,3-dihydro-p-cumate (rxn03561; conditional)
NAD + cis-2,3-Dihydroxy-2,3-dihydro-p-cumate <=> NADH + H+ + 2,3-Dihydroxy-p-cumate (rxn03555; conditional)
O2 + 2,3-Dihydroxy-p-cumate <=> H+ + 2-Hydroxy-3-carboxy-6-oxo-7-methylocta-2,4-dienoate (rxn03562; gapfilling)
H+ + 2-Hydroxy-3-carboxy-6-oxo-7-methylocta-2,4-dienoate <=> CO2 + 2-Hydroxy-6-oxo-7-methylocta-2,4-dienoate (rxn03678; conditional)
H2O + 2-Hydroxy-6-oxo-7-methylocta-2,4-dienoate <=> H+ + Oxopent-4-enoate + Isobutyrate (rxn03665; conditional)
NADH + O2 + H+ + p-Xylene <=> H2O + NAD + 4-Tolylcarbinol (rxn03600; conditional)
NAD + 4-Tolylcarbinol <=> NADH + H+ + p-Tolualdehyde (rxn03594; conditional)
  requires: aryl-alcohol dehydrogenase (EC 1.1.1.90)
H2O + NADP + p-Tolualdehyde <=> NADPH + 2 H+ + Toluate (rxn03601; conditional)
NADH + O2 + H+ + Toluate <=> NAD + 4-Methylcyclohexa-3,5-diene-1,2-cis-diol-1-carboxylic acid (rxn03602; conditional)
NAD + 4-Methylcyclohexa-3,5-diene-1,2-cis-diol-1-carboxylic acid <=> NADH + CO2 + 4-Methylcatechol (rxn03604; conditional)
O2 + 4-Methylcatechol <=> H+ + 2-Hydroxy-5-methyl-cis,cis-muconic semialdehyde (rxn03607; conditional)
  requires: catechol 2,3-dioxygenase (EC 1.13.11.2)
H2O + NAD + 2-Hydroxy-5-methyl-cis,cis-muconic semialdehyde <=> NADH + 2 H+ + 2-Hydroxy-5-methyl-cis,cis-muconate (rxn03654; conditional)
  requires: aminomuconate-semialdehyde dehydrogenase (EC 1.2.1.32)
2-Hydroxy-5-methyl-cis,cis-muconate <=> 2-Oxo-5-methyl-cis-muconate (rxn03690; conditional)
H+ + 2-Oxo-5-methyl-cis-muconate <=> CO2 + 2-Hydroxy-cis-hex-2,4-dienoate (rxn03675; conditional)
H2O + 2-Hydroxy-cis-hex-2,4-dienoate <=> 4-Hydroxy-2-oxohexanoate (rxn04095; conditional)
Pyruvate + Propanal <=> 4-Hydroxy-2-oxohexanoate (rxn03610; conditional)
  requires: 4-hydroxy-2-oxovalerate aldolase (EC 4.1.3.39)
NADH + O2 + H+ + o-Xylene <=> H2O + NAD + 2-Methylbenzyl alcohol (rxn03742; conditional)
NAD + 2-Methylbenzyl alcohol <=> NADH + H+ + o-Tolualdehyde (rxn03650; conditional)
  requires: aryl-alcohol dehydrogenase (EC 1.1.1.90)
H2O + NADP + o-Tolualdehyde <=> NADPH + 2 H+ + o-Toluate (rxn03934; conditional)
NADH + O2 + H+ + o-Toluate <=> NAD + 1,2-Dihydroxy-6-methylcyclohexa-3,5-dienecarboxylate (rxn03728; conditional)
NAD + 1,2-Dihydroxy-6-methylcyclohexa-3,5-dienecarboxylate <=> NADH + CO2 + 3-Methylcatechol (rxn03625; conditional)
O2 + 3-Methylcatechol <=> H+ + 2-Hydroxy-6-oxo-hept-2,4-dienoate (rxn02861; conditional)
  requires: catechol 2,3-dioxygenase (EC 1.13.11.2)
Acetate + H+ + Oxopent-4-enoate <=> H2O + 2-Hydroxy-6-oxo-hept-2,4-dienoate (rxn03486; conditional)
NADH + O2 + H+ + m-Xylene <=> H2O + NAD + 3-methylbenzylalcohol (rxn03743; conditional)
NAD + 3-methylbenzylalcohol <=> NADH + H+ + m-Tolualdehyde (rxn03649; conditional)
  requires: aryl-alcohol dehydrogenase (EC 1.1.1.90)
H2O + NADP + m-Tolualdehyde <=> NADPH + 2 H+ + m-toluate (rxn03935; conditional)
NADH + O2 + H+ + m-toluate <=> NAD + 1,2-Dihydroxy-3-methylcyclohexa-3,5-dienecarboxylate (rxn03936; conditional)
NAD + 1,2-Dihydroxy-3-methylcyclohexa-3,5-dienecarboxylate <=> NADH + CO2 + 3-Methylcatechol (rxn03620; conditional)
NADPH + O2 + H+ + Toluate <=> NADP + 4-Methylcyclohexa-3,5-diene-1,2-cis-diol-1-carboxylic acid (rxn03603; conditional)
NADP + 4-Methylcyclohexa-3,5-diene-1,2-cis-diol-1-carboxylic acid <=> NADPH + CO2 + 4-Methylcatechol (rxn03605; conditional)
H2O + 2-Hydroxy-5-methyl-cis,cis-muconic semialdehyde <=> Formate + H+ + 2-Hydroxy-cis-hex-2,4-dienoate (rxn04096; conditional)

Name of this pathway: Xylene degradation